Pathway: N(7)-methylguanine-tRNA biosynthesis
Organism: Pseudomonas fluorescens (strain ATCC BAA-477 / NRRL B-23932 / Pf-5)

Class: tRNA modification

Member: tRNA (guanine-N(7)-)-methyltransferase, gene trmB (PFL_5849), UniProt Q4K4C6, EC 2.1.1.33
  guanosine(46) in tRNA + S-adenosyl-L-methionine = N(7)-methylguanosine(46) in tRNA + S-adenosyl-L-homocysteine [RHEA:42708]
  Function: Catalyzes the formation of N(7)-methylguanine at position 46 (m7G46) in tRNA.
  Evidence for the pathway: by sequence model
